MYH11: pathway-derived functional interactions
Reactome functional interaction network. Organism: Homo sapiens.

MYH11 acts on [catalysis, same complex, shared input] CALD1, ITGA1, ITGB5, LMOD1, PXN, SORBS1, SORBS3, TLN1, TPM1, TPM2, TPM3, TPM4, VCL.
MYH11 acts on and is acted on by [catalysis, same complex, shared input] MYL10, MYL11, MYL12A, MYL12B, MYL5, MYL6, MYL6B, MYL7, MYL9.
MYH11 is acted on by [catalysis] CIT, MYLK, PAK2, RAC1, RHOA, RHOB, RHOC, ROCK1, ROCK2.
MYH11 is functionally linked, without direction, to [catalysis, inhibition] PPP1CB, PPP1R12A, PPP1R12B.
MYH11 is functionally linked, without direction, to [same complex, shared input] ACTA1, ACTA2, ACTB, ACTBL2, ACTC1, ACTG1, ACTG2, ACTR1A, ACTR1B.
MYH11 is functionally linked, without direction, to [same reaction] CALM3.
MYH11 is inhibited by (-) [inhibition] PAK1.